Pathway: riboflavin biosynthesis
Organism: Clostridium acetobutylicum (strain ATCC 824 / DSM 792 / JCM 1419 / IAM 19013 / LMG 5710 / NBRC 13948 / NRRL B-527 / VKM B-1787 / 2291 / W)

Class: Cofactor biosynthesis

Sub-pathway: riboflavin from 2-hydroxy-3-oxobutyl phosphate and 5-amino-6-(D-ribitylamino)uracil
Step 1 of 2: 6,7-dimethyl-8-ribityllumazine synthase, gene ribH (CA_C0593), UniProt Q97LG8, EC 2.5.1.78
  (2S)-2-hydroxy-3-oxobutyl phosphate + 5-amino-6-(D-ribitylamino)uracil = 6,7-dimethyl-8-(1-D-ribityl)lumazine + phosphate + 2 H2O + H(+) [RHEA:26152]
  Evidence for the pathway: by sequence model
